xylosyl alpha-1,3-xylosyltransferase
Rhea reaction RHEA:22820

Enzyme classification: EC 2.4.2.62, xylosyl alpha-1,3-xylosyltransferase
Equation: 3-O-[alpha-D-xylosyl-(1->3)-beta-D-glucosyl]-L-seryl-[EGF-like domain protein] + UDP-alpha-D-xylose = 3-O-[alpha-D-xylosyl-(1->3)-alpha-D-xylosyl-(1->3)-beta-D-glucosyl]-L-seryl-[EGF-like domain protein] + UDP + H(+)
Left side:
- 3-O-[alpha-D-xylosyl-(1->3)-beta-D-glucosyl]-L-seryl-[EGF-like domain protein]: GENERIC:14611; reactive part 3-O-[alpha-D-xylosyl-(1->3)-beta-D-glucosyl]-L-seryl residue (CHEBI:140575)
- UDP-alpha-D-xylose [UDP-α-D-xylose(2−)]: CHEBI:57632; formula C14H20N2O16P2, charge -2; SMILES O=c1ccn([C@@H]2O[C@H](COP(=O)([O-])OP(=O)([O-])O[C@H]3OC[C@@H](O)[C@H](O)[C@H]3O)[C@@H](O)[C@H]2O)c(=O)[nH]1
Right side:
- 3-O-[alpha-D-xylosyl-(1->3)-alpha-D-xylosyl-(1->3)-beta-D-glucosyl]-L-seryl-[EGF-like domain protein]: GENERIC:14619; reactive part 3-O-[alpha-D-xylosyl-(1->3)-alpha-D-xylosyl-(1->3)-beta-D-glucosyl]-L-seryl residue (CHEBI:140599)
- UDP [UDP(3−)]: CHEBI:58223; formula C9H11N2O12P2, charge -3; SMILES O=c1ccn([C@@H]2O[C@H](COP(=O)([O-])OP(=O)([O-])[O-])[C@@H](O)[C@H]2O)c(=O)[nH]1
- H(+) [hydron]: CHEBI:15378; formula H, charge 1; SMILES [H+]
Reaction SMILES (left to right): *N[C@@H](CO[C@@H]1O[C@H](CO)[C@@H](O)[C@@H](O[C@H]2OC[C@@H](O)[C@H](O)[C@H]2O)[C@H]1O)C(*)=O.O=C1C=CN([C@@H]2O[C@H](COP(=O)([O-])OP(=O)([O-])O[C@H]3OC[C@@H](O)[C@H](O)[C@H]3O)[C@@H](O)[C@H]2O)C(=O)N1>>*N[C@@H](CO[C@@H]1O[C@H](CO)[C@@H](O)[C@@H](O[C@H]2OC[C@@H](O)[C@H](O[C@H]3OC[C@@H](O)[C@H](O)[C@H]3O)[C@H]2O)[C@H]1O)C(*)=O.O=C1C=CN([C@@H]2O[C@H](COP(=O)([O-])OP(=O)([O-])[O-])[C@@H](O)[C@H]2O)C(=O)N1.[H+]
Status: approved, chemically balanced.
Gene Ontology function: GO:0140560 xylosyl alpha-1,3-xylosyltransferase activity
Cross-references: MetaCyc RXN-21075; KEGG R12637

Enzymes curated in Swiss-Prot (2 proteins, 2 organisms):
- Homo sapiens (Human): XXYLT1, Xyloside xylosyltransferase 1 (Q8NBI6; experimental; PMID:22117070, PMID:8982869)
- Mus musculus (Mouse): Xxylt1, Xyloside xylosyltransferase 1 (Q3U4G3; experimental; PMID:26414444)

Literature: PMID:26414444, PMID:8982869, PMID:22117070
